Reaction: Chondroitin sulfate + UDPglucuronate <-> Unknown + UDP (SABIO-RK)

Homo sapiens: glucuronosyl-N-acetylgalactosaminyl-proteoglycan 4-beta-N-acetylgalactosaminyltransferase (EC 2.4.1.175), CHSY3 (Q70JA7). Source: Chondroitin sulfate synthase-3. Molecular cloning and characterization (PMID 12907687).
  - Chondroitin sulfate + UDPglucuronate => UDP + Unknown; pH 5.8; Km(UDPglucuronate) 0.00036 M
Homo sapiens: glucuronosyl-N-acetylgalactosaminyl-proteoglycan 4-beta-N-acetylgalactosaminyltransferase (EC 2.4.1.175), CHSY1 (Q86X52). Source: Chondroitin sulfate synthase-3. Molecular cloning and characterization (PMID 12907687).
  - Chondroitin sulfate + UDPglucuronate => Unknown + UDP; pH 5.8; Km(UDPglucuronate) 2.1e-05 M